Phospholipid metabolism in Ureaplasma parvum serovar 3 (strain ATCC 27815 / 27 / NCTC 11736)

Class: Lipid metabolism

Member: Phosphate acyltransferase, gene plsX (UPA3_0212), UniProt B1AIJ3, EC 2.3.1.274
  a fatty acyl-[ACP] + phosphate = an acyl phosphate + holo-[ACP] [RHEA:42292]
  Location: Cytoplasm
  Function: Catalyzes the reversible formation of acyl-phosphate (acyl-PO(4)) from acyl-[acyl-carrier-protein] (acyl-ACP). This enzyme utilizes acyl-ACP as fatty acyl donor, but not acyl-CoA.
  Evidence for the pathway: by sequence model
Member: Glycerol-3-phosphate acyltransferase, gene plsY (UPA3_0421), UniProt B1AJ44, EC 2.3.1.275
  an acyl phosphate + sn-glycerol 3-phosphate = a 1-acyl-sn-glycero-3-phosphate + phosphate [RHEA:34075]
  Location: Cell membrane; Multi-pass membrane protein
  Evidence for the pathway: by sequence model
